IL23A (interleukin 23, alpha subunit p19)
Signalling relations curated in SPIKE. Organism: Homo sapiens.

Member of: Class-I helical cytokines (family); IL23A-IL12B (complex)
Interacts with: IL12B (IP) [PMID 11114383]